fatty acyl phosphate

SwissLipids class SLM:000782297.
Parent class: Fatty acyls and derivatives
Formula: CO5PR
SMILES: [O-]P([O-])(=O)OC([*])=O
ChEBI: CHEBI:59918
Lipid structures in the class: 1